Proposed model for the impact of Metformin on FOXO3a and gene transcription in primary human fibroblasts
Metformin induces the AP-1 transcription factor network in normal dermal fibroblasts. Zoe E. Gillespie, et al. Sci Rep. 2019;9:5369. PMC6441003, F7

Proposed model for the impact of Metformin on FOXO3a and gene transcription in primary human fibroblasts. A model of the proposed impact of metformin on FOXO3a. In response to metformin treatment, it is likely that AMPK is phosphorylated and FOXO3a is translocated into the nucleus from the cytoplasm, resulting in increased transcription of cytokine genes and gens in the activator protein-1 transcription factor pathway. Simultaneously, as a result of AMPK activation, mTORC1 likely becomes inhibited, resulting in previously described changes in autophagy, protein translation, metabolism and other down-stream pathways.

Automatic matches of the figure's words to Homo sapiens gene names (unchecked): TSC2, RHEB, TSC1, IL6, IL21, IL1A, DUSP1
